Pathway figure: Two possible models for the relationship between LPR-1 and EGF-Ras-ERK-signaling pathway
Paper: The Lipocalin LPR-1 Cooperates with LIN-3/EGF Signaling To Maintain Narrow Tube Integrity in Caenorhabditis elegans. Pu Pu, et al. Genetics. 2017 Mar;205(3):1247-1260. PMC5340336, Figure 6
Candidate Caenorhabditis elegans genes, from OCR of the figure and alias matching: lpr-1, lin-3, let-60, mpk-1, lin-1

Caption: Two possible models for the relationship between LPR-1 and EGF-Ras-ERK-signaling pathway. (A) LPR-1 functions upstream of LIN-3/EGF. (B) LPR-1 functions in parallel to LIN-3/EGF. The data support the latter model. See text for details.
